# C1y-C1y:O2x+*-*+S2a:C1y+C8y-C1y+C8y; O2x-O1a:C1y-*:C1y-C1y
KEGG reaction class RC01759 (atom-type changes at the reaction centre, the different atoms and the matched atoms)

Substrate-product pairs
  (1S,2R)-Naphthalene 1,2-oxide / (1R)-Glutathionyl-(2R)-hydroxy-1,2-dihydronaphthalene
  1-Nitronaphthalene-5,6-oxide / 1-Nitro-5-glutathionyl-6-hydroxy-5,6-dihydronaphthalene
  1-Nitronaphthalene-7,8-oxide / 1-Nitro-7-hydroxy-8-glutathionyl-7,8-dihydronaphthalene
  Benzo[a]pyrene-4,5-oxide / 4,5-Dihydro-4-hydroxy-5-S-glutathionyl-benzo[a]pyrene

Reactions
  (1S,2R)-Naphthalene 1,2-oxide + Glutathione <=> (1R)-Glutathionyl-(2R)-hydroxy-1,2-dihydronaphthalene (R07003)
  1-Nitronaphthalene-7,8-oxide + Glutathione <=> 1-Nitro-7-hydroxy-8-glutathionyl-7,8-dihydronaphthalene (R07023)
  1-Nitronaphthalene-5,6-oxide + Glutathione <=> 1-Nitro-5-glutathionyl-6-hydroxy-5,6-dihydronaphthalene (R07026)
  Benzo[a]pyrene-4,5-oxide + Glutathione <=> 4,5-Dihydro-4-hydroxy-5-S-glutathionyl-benzo[a]pyrene (R07083)

Pathways
  Metabolism of xenobiotics by cytochrome P450 (rn00980)

Orthologs
  glutathione S-transferase [EC:2.5.1.18] (K00799)
  prostaglandin-H2 D-isomerase / glutathione transferase [EC:5.3.99.2 2.5.1.18] (K04097)
  glutathione S-transferase kappa 1 [EC:2.5.1.18] (K13299)
  glutathione S-transferase P [EC:2.5.1.18] (K23790)
